# Fesoterodine fumarate (JAN/USAN)
KEGG drug D08923
Also called: Toviaz (TN)

[Properties]
* Formula: C26H37NO3. C4H4O4
* Exact mass: 527.2883
* Mol weight: 527.65

[Efficacy]
* Overactive bladder agent, Muscarinic acetylcholine receptor antagonist

[Targets]
* CHRM3
* CHRM2

[Pathways of the targets]
* Calcium signaling pathway (hsa04020)
* Neuroactive ligand-receptor interaction (hsa04080)
* Cholinergic synapse (hsa04725)

[Metabolism]
* Enzyme: CYP2D6, CYP3A4

[Interactions]
* Drug interaction

[Class]
* Neuropsychiatric agent
* DG01491  Muscarinic cholinergic receptor antagonist
* Metabolizing enzyme substrate
* DG01644  CYP2D6 substrate
* DG01633  CYP3A/CYP3A4 substrate
* DG02913  CYP3A4 substrate

[Classification]
* Anatomical Therapeutic Chemical (ATC) classification > G GENITO URINARY SYSTEM AND SEX HORMONES > G04 UROLOGICALS > G04B UROLOGICALS > G04BD Drugs for urinary frequency and incontinence > G04BD11 Fesoterodine
* USP drug classification > Genitourinary Agents > Antispasmodics, Urinary > Cholinergic Muscarinic Antagonists > Fesoterodine
* Therapeutic category of drugs in Japan > 2  Agents affecting individual organs > 25  Urogenital and anal organ agents > 259  Miscellaneous > 2590  Miscellaneous
* Drug groups > Neuropsychiatric agent > DG01491  Muscarinic cholinergic receptor antagonist > DG00483  Fesoterodine
* Drug groups > Metabolizing enzyme substrate > DG01644  CYP2D6 substrate > DG00483  Fesoterodine
* Drug groups > Metabolizing enzyme substrate > DG01633  CYP3A/CYP3A4 substrate > DG02913  CYP3A4 substrate > DG00483  Fesoterodine
* Target-based classification of drugs > G Protein-coupled receptors > Rhodopsin family > Acetylcholine (muscarinic) > CHRM2
* Target-based classification of drugs > G Protein-coupled receptors > Rhodopsin family > Acetylcholine (muscarinic) > CHRM3
* New drug approvals in the USA [br08319.html] > New molecular entities and new therapeutic biological products
* New drug approvals in Europe [br08329.html] > European public assessment reports (EPAR) authorised medicine
* New drug approvals in Japan [br08318.html] > Drugs with new active ingredients
* New drug approvals in the USA, Europe and Japan [br08328.html] > Approval dates by FDA, EMA and PMDA
* Drug metabolizing enzymes and transporters [br08309.html] > Drug metabolizing enzymes
* Pharmacogenomic biomarkers [br08341.html] > Polymorphisms and mutations affecting drug response

[Comment]
* Treatment of overactive bladder
* Therapeutic category: 2590
* ATC code: G04BD11
* Chemical structure group: DG00483
* Product (DG00483): D08923<JP/US>

[Cross-references]
* CAS: 286930-03-8
* PubChem: 96025606
* LigandBox: D08923
